Curated chemical-gene interactions, Comparative Toxicogenomics Database
Organism: Caenorhabditis elegans

Interactions in context:
- the compound inhibits the reaction [Copper Sulfate results in increased expression of ACS-17 mRNA] (PMID 39753188)
- the compound affects the reaction [Copper Sulfate affects the expression of EAT-4 mRNA] (PMID 39753188)
- the compound inhibits the reaction [Copper Sulfate results in decreased expression of FTN-1 mRNA] (PMID 39753188)
- the compound promotes the reaction [Copper Sulfate results in decreased expression of GLR-1 mRNA] (PMID 39753188)
- the compound promotes the reaction [Copper Sulfate results in decreased expression of GLR-2 mRNA] (PMID 39753188)
- the compound promotes the reaction [Copper Sulfate results in decreased expression of GLR-6 mRNA] (PMID 39753188)
- the compound affects the reaction [Copper Sulfate affects the expression of GLT-3 mRNA] (PMID 39753188)
- the compound affects the reaction [Copper Sulfate affects the expression of GLT-7 mRNA] (PMID 39753188)
- the compound inhibits the reaction [Copper Sulfate results in decreased expression of GPX-1 mRNA] (PMID 39753188)
- the compound promotes the reaction [Copper Sulfate results in decreased expression of MOD-1 mRNA] (PMID 39753188)
- the compound affects the reaction [Copper Sulfate affects the expression of MOD-5 mRNA] (PMID 39753188)

Effects on cell and tissue processes:
- the compound inhibits the reaction [Copper Sulfate affects defecation rhythm], in Body Regions (PMID 39753188)
- the compound inhibits the reaction [[Copper Sulfate affects glutathione metabolic process] which results in decreased abundance of Glutathione], in Body Regions (PMID 39753188)
- the compound inhibits the reaction [[Copper Sulfate affects iron ion homeostasis] which results in increased abundance of Iron], in Body Regions (PMID 39753188)
- the compound inhibits the reaction [[Copper Sulfate results in increased lipid oxidation] which results in increased abundance of Malondialdehyde], in Body Regions (PMID 39753188)
- the compound inhibits the reaction [Copper Sulfate affects motor behavior], in Body Regions (PMID 39753188)
- the compound inhibits the reaction [Copper Sulfate affects multicellular organismal locomotion], in Body Regions (PMID 39753188)
- the compound inhibits the reaction [Copper Sulfate results in increased neuron death], in GABAergic Neurons (PMID 39753188)
- the compound inhibits the reaction [Copper Sulfate results in increased neuron death], in Dopaminergic Neurons (PMID 39753188)
- the compound inhibits the reaction [Copper Sulfate results in increased neuron death], in Motor Neurons (PMID 39753188)
- the compound inhibits the reaction [Copper Sulfate affects pharyngeal pumping], in Pharynx (PMID 39753188)
- the compound inhibits the reaction [[ferrous sulfate results in increased abundance of Iron] which results in increased positive regulation of ferroptosis], in Dopaminergic Neurons (PMID 38754108)

Compound: ferrostatin-1 (MeSH C573944)
